Pathway figure: Pituitary Transcriptional Response Related to Feed Conversion in Pigs
Paper: PMC6771146
Text mining of the figure suggests these Homo sapiens genes: NCOA6, CREBBP, MED12, SRRM2, EP300, HCFC1, KMT2D, SMARCA2, EP400, SETD1A, SETD1B, SMARCA4, KMT2A
